microRNA: hsa-miR-3914
Species: Homo sapiens
Database: miRTarBase
Content: experimentally tested microRNA to target interactions; genes are those of the organism named

Weak evidence from HITS-CLIP, PMID 19536157 (6):
LRRC2, ITPKB, AHCY, GRIN2A, ARHGAP19, RAB6B

Weak evidence from HITS-CLIP, PMID 22927820 (1):
- PKD1 (polycystin 1, transient receptor potential channel interacting)

Weak evidence from HITS-CLIP, PMID 23313552 (4):
CDC42, EIF3L, FBRS, FOLR1

Weak evidence from HITS-CLIP, PMID 23824327 (2):
KLF8 PRKAG1

Weak evidence from HITS-CLIP, PMID 27418678 (1):
- DBN1 (drebrin 1)

Weak evidence from HITS-CLIP, PMID 28735896 (1):
- PATZ1 (POZ/BTB and AT hook containing zinc finger 1)

Weak evidence from PAR-CLIP, PMID 20371350 (2):
TAMALIN, GRWD1

Weak evidence from PAR-CLIP, PMID 21572407 (3):
- CNNM4 (cyclin and CBS domain divalent metal cation transport mediator 4)
- SCO1 (synthesis of cytochrome C oxidase 1)
- TMEM170A (transmembrane protein 170A)

Weak evidence from PAR-CLIP, PMID 22012620 (6):
- MPDU1 (mannose-P-dolichol utilization defect 1)
- ADAM28 (ADAM metallopeptidase domain 28)
- SPC25 (SPC25 component of NDC80 kinetochore complex)
- ZNF264 (zinc finger protein 264)
- SULT1B1 (sulfotransferase family 1B member 1)
- UNC119B (unc-119 lipid binding chaperone B)

Weak evidence from PAR-CLIP, PMID 22100165 (1):
MAP3K7

Weak evidence from PAR-CLIP, PMID 23446348 (4):
RAB32, SHISA9, PAGR1, FAM241A

Weak evidence from PAR-CLIP, PMID 23592263 (8):
NDUFB6 GPR137C B4GALT7 POLR1F SOD2 GNB2 MORF4L2 CCDC86

Weak evidence from PAR-CLIP, PMID 24398324 (1):
- BTG2 (BTG anti-proliferation factor 2)

Weak evidence from PAR-CLIP, PMID 26701625 (9):
CFL1, ERRFI1, GAN, GDF15, MLF2, PLEKHM1, PRMT1, SLC26A9, ZNF461

Weak evidence from PAR-CLIP, PMID 27292025 (7):
- ESR2 (estrogen receptor 2)
- KIF5A (kinesin family member 5A)
- LAMP2 (lysosome associated membrane protein 2)
- PRXL2B (peroxiredoxin like 2B)
- SLC24A4 (solute carrier family 24 member 4)
- SLC2A5 (solute carrier family 2 member 5)
- SUFU (SUFU negative regulator of hedgehog signaling)
